PRB3
Organism: Homo sapiens
Identifier: Q04118
Protein name: Basic salivary proline-rich protein 3

Regulation collected from pathway and interaction resources:
- Signalling regulators without a cited paper, each activates PRB3: CDK2, TP53 [Wang]; MAPK9 [Cui2007, Wang]
- Signalling regulators without a cited paper, each inhibits PRB3: CDKN1A, TP73 [Cui2007, Wang]; LTF [Wang]
- Binding partners, no direction known: AGA [Cui2007, Wang]; AGTR2 [Cui2007, Wang]; CCR3 [Cui2007, Wang]; GNB1 [Cui2007, Wang]; GNGT1 [Cui2007, Wang]

Intercellular roles and location: ecm, extracellular, secreted